Drug group: Naquotinib
KEGG drug group DG03112

[Class]
Antineoplastic
DG01918  Tyrosine kinase inhibitor
DG01917  Receptor tyrosine kinase inhibitor

[Members]
D10958  Naquotinib (USAN/INN)
D10886  Naquotinib mesylate (USAN); Naquotinib mesilate (JAN)
